SynGO synapse annotation of Fus
Organism: Mus musculus
Type: Gene Ontology causal activity model
Rationale: Figure 1, S1: Confocal imaging of FUS in mouse cortex and hippocampus showed localization to along dendrites and axons as well as association with synaptic markers Synapsin-1 (SYN1) and PSD95 (DLG4). Figure 1c,d: sub-synaptic localization of FUS was determined using STED superresolution microscopy. Synaptic FUS preferentially associates with excitatory synapses, of which 46% contained FUS, while only 20% of analyzed inhibitory synapses showed FUS positivity. Figure 1h: The majority of FUS was found localized to the presynaptic terminal, approx 150nm from the active zone, but postsynaptic localization (away from the PSD) was also observed.. Experimental description: Results: "To clarify the precise localization of FUS at the synapses, we first performed confocal analysis in mouse cortex (Fig. 1a, b) and hippocampus (Supplementary Fig. 1a, b)" antibodies; FUS Rb, Bethyl, A300-293A FUS Rb, Bethyl, A300-294A FUS Ms, 4H11, Santa CruZ, sc-47711

Annotated activities:
1. activity of Fus [PMID 34021139]
   occurs in: postsynaptic cytosol (part of GABA-ergic synapse (part of hippocampal formation)) [PMID 34021139]

2. activity of Fus [PMID 34021139]
   occurs in: postsynaptic cytosol (part of glutamatergic synapse (part of cerebral cortex)) [PMID 34021139]

3. activity of Fus [PMID 34021139]
   occurs in: postsynaptic cytosol (part of GABA-ergic synapse (part of cerebral cortex)) [PMID 34021139]

4. activity of Fus [PMID 34021139]
   occurs in: postsynaptic cytosol (part of glutamatergic synapse (part of hippocampal formation)) [PMID 34021139]

Gene products: Fus